Curated chemical-gene interactions, Comparative Toxicogenomics Database
Organism: Carassius auratus

The compound results in decreased activity of protein:
- ACHE (PMID 16461013)

Compound: carbosulfan (MeSH C035038)
